EC 1.14.13.25, methane monooxygenase (soluble) (SABIO-RK enzyme)
Other names: methane,NAD(P)H:oxygen oxidoreductase (hydroxylating); methane hydroxylase
Class: Oxidoreductases > Acting on paired donors with incorporation of molecular oxygen > With NADH or NADPH as one donor, and incorporation of one atom of oxygen

Reactions measured:
- NADH + H+ + O2 + Methane <-> NAD+ + H2O + Methanol
- H+ + NADPH + O2 + Methane <-> H2O + Methanol + NADP+
- NADH + H+ + O2 + Alkene <-> NAD+ + H2O + Epoxide
- NADH + H+ + O2 + Ethane <-> NAD+ + H2O + Ethanol
- NADH + H+ + O2 + Furan <-> NAD+ + H2O + Oxidized furan
- NADH + H+ + O2 + Nitrobenzene <-> NAD+ + H2O + p-Nitrophenol